An enzyme class
Reactions measured:
- NAD+ + Androstanediol <-> NADH + H+ + 5alpha-Androstane-17beta-ol-3-one
- NADP+ + 3alpha-Hydroxy-5alpha-pregnan-20-one <-> H+ + NADPH + 5alpha-Pregnane-3,20-dione
- NAD+ + 5alpha-Androstane-3alpha-ol-17-one <-> NADH + H+ + 5alpha-Androstane-3,17-dione
- NAD+ + 3alpha-Hydroxy-5beta-androstan-17-one <-> NADH + H+ + 5beta-Androstane-3,17-dione
- NAD+ + 3beta-Hydroxy-5beta-androstan-17-one <-> NADH + H+ + 5beta-Androstane-3,17-dione
- NAD+ + 5alpha-Androstane-17beta-ol-3-one <-> NADH + H+ + 5alpha-Androstane-3,17-dione
- NAD+ + Estradiol-17beta <-> NADH + H+ + Estrone
- NAD+ + Testosterone <-> NADH + H+ + Androst-4-ene-3,17-dione
- NAD+ + 20alpha-Hydroxy-4-pregnen-3-one <-> NADH + H+ + Progesterone
- NAD+ + Epiandrosterone <-> NADH + H+ + 5alpha-Androstane-3,17-dione
- H+ + NADPH + 5alpha-Androstane-17beta-ol-3-one <-> NADP+ + 5alpha-Androstane-3alpha,17beta-diol
- NADP+ + Pregnanediol <-> H+ + NADPH + 3alpha-Hydroxy-5beta-pregnane-20-one
- H+ + NADPH + 5alpha-Androstane-17beta-ol-3-one <-> NADP+ + Androstanediol
- NADP+ + 5alpha-Pregnan-3alpha,20alpha-diol <-> H+ + NADPH + 20alpha-Hydroxy-5alpha-pregnan-3-one
- H+ + NADPH + 20alpha-Hydroxy-5beta-pregnan-3-one <-> NADP+ + Pregnanediol
- NADP+ + 3alpha-Hydroxy-5beta-pregnane-20-one <-> H+ + NADPH + 5beta-Pregnane-3,20-dione
- NADP+ + 5alpha-Pregnan-3alpha,21-diol-20-one <-> H+ + NADPH + 5alpha-Pregnane-21-ol-3,20-dione

EC 1.1.1.357, 3alpha-hydroxysteroid 3-dehydrogenase (SABIO-RK enzyme)
Other names: 3alpha-hydroxysteroid dehydrogenase
Class: Oxidoreductases > Acting on the CH-OH group of donors > With NAD(+) or NADP(+) as acceptor